Probable diguanylate cyclase YfiN (yfiN, b2604, UniProt P46139); also called DGC

Organism: Escherichia coli K-12 MG1655
EC: 2.7.7.65
Location: Cell inner membrane; Multi-pass membrane protein
General function: Signal transduction mechanisms
Specific function: Cyclic-di-GMP is a second messenger which controls cell surface-associated traits in bacteria

Metabolites:
Cyclic di-3',5'-guanylate; Guanosine triphosphate; Pyrophosphate

Gene Ontology:
Component: cell part; integral to membrane; intrinsic to membrane; membrane part
Function: molecular transducer activity; signal transducer activity
Process: biological regulation; regulation of biological process; regulation of cellular process; signal transduction

References:
PMID 9278503, PMID 20303158, PMID 7567469, PMID 6357787, PMID 15919996, PMID 16738553, PMID 19332833, PMID 9205837